CMP-8eLeg5Ac7Ac biosynthesis, UDP-GlcNAc => CMP-8eLeg5Ac7Ac
KEGG module M01008
Class: Pathway modules > Glycan metabolism > Nucleotide sugar biosynthesis

Reaction steps
(1) UDP-N-acetyl-alpha-D-glucosamine => UDP-2-acetamido-2,6-dideoxy-beta-L-arabino-hexos-4-ulose. UDP-N-acetyl-alpha-D-glucosamine <=> UDP-2-acetamido-2,6-dideoxy-beta-L-arabino-hexos-4-ulose + H2O (R09697, EC 4.2.1.115); catalysed by UDP-N-acetylglucosamine 4,6-dehydratase (elg1, pglF, K24336).
(2) UDP-2-acetamido-2,6-dideoxy-beta-L-arabino-hexos-4-ulose => UDP-4-amino-4,6-dideoxy-N-acetyl-beta-L-idosamine. UDP-2-acetamido-2,6-dideoxy-beta-L-arabino-hexos-4-ulose + L-Glutamate <=> UDP-4-amino-4,6-dideoxy-N-acetyl-beta-L-idosamine + 2-Oxoglutarate (R12606, EC 2.6.1.-); catalysed by UDP-4-amino-4,6-dideoxy-N-acetyl-beta-L-idosamine transaminase / UDP-N-acetylbacillosamine transaminase (elg2, lea2, K24280).
(3) UDP-4-amino-4,6-dideoxy-N-acetyl-beta-L-idosamine => UDP-2,4-diacetamido-2,4,6-trideoxy-beta-L-idose. UDP-4-amino-4,6-dideoxy-N-acetyl-beta-L-idosamine + Acetyl-CoA <=> UDP-2,4-diacetamido-2,4,6-trideoxy-beta-L-idose + CoA (R12561, EC 2.3.1.-); catalysed by UDP-4-amino-4,6-dideoxy-N-acetyl-beta-L-idosamine acetyltransferase (elg5, K24281).
(4) UDP-2,4-diacetamido-2,4,6-trideoxy-beta-L-idose => UDP-2,4-diacetamido-2,4,6-trideoxy-beta-L-gulose. UDP-2,4-diacetamido-2,4,6-trideoxy-beta-L-idose <=> UDP-2,4-diacetamido-2,4,6-trideoxy-beta-L-gulose (R12563, EC 5.1.3.-); catalysed by UDP-2,4-diacetamido-2,4,6-trideoxy-beta-L-idose 2-epimerase (elg3, K24282).
(5) UDP-2,4-diacetamido-2,4,6-trideoxy-beta-L-gulose => 2,4-Diacetamido-2,4,6-trideoxy-beta-L-gulose. UDP-2,4-diacetamido-2,4,6-trideoxy-beta-L-gulose + H2O <=> 2,4-Diacetamido-2,4,6-trideoxy-beta-L-gulose + UDP (R12564, EC 3.6.1.-); catalysed by UDP-2,4-diacetamido-2,4,6-trideoxy-beta-L-gulopyranose hydrolase / UDP-2-acetamido-4-(D-alanylamino)-2,4,6-trideoxy-alpha-D-mannopyranose hydrolase (elg6, lea6, K24283).
(6) 2,4-Diacetamido-2,4,6-trideoxy-beta-L-gulose => 5,7-Diacetamido-3,5,7,9-tetradeoxy-L-glycero-D-galacto-non-2-ulosonic acid. 2,4-Diacetamido-2,4,6-trideoxy-beta-L-gulose + Phosphoenolpyruvate + H2O <=> 5,7-Diacetamido-3,5,7,9-tetradeoxy-L-glycero-D-galacto-non-2-ulosonic acid + Orthophosphate (R12565, EC 2.5.1.-); catalysed by 2,4-diacetamido-2,4,6-trideoxy-beta-L-gulose transferase (elg4, K24284).
(7) 5,7-Diacetamido-3,5,7,9-tetradeoxy-L-glycero-D-galacto-non-2-ulosonic acid => CMP-5,7-diacetamido-3,5,7,9-tetradeoxy-L-glycero-D-galacto-non-2-ulosonic acid. CTP + 5,7-Diacetamido-3,5,7,9-tetradeoxy-L-glycero-D-galacto-non-2-ulosonic acid <=> CMP-5,7-diacetamido-3,5,7,9-tetradeoxy-L-glycero-D-galacto-non-2-ulosonic acid + Diphosphate (R12568, EC 2.7.7.-); catalysed by N,N'-diacetyl-8-epilegionaminate cytidylyltransferase (elg7, K24285).

Required orthologs, block by block
(1) UDP-N-acetylglucosamine 4,6-dehydratase (elg1, pglF, K24336)
(2) UDP-4-amino-4,6-dideoxy-N-acetyl-beta-L-idosamine transaminase / UDP-N-acetylbacillosamine transaminase (elg2, lea2, K24280)
(3) UDP-4-amino-4,6-dideoxy-N-acetyl-beta-L-idosamine acetyltransferase (elg5, K24281)
(4) UDP-2,4-diacetamido-2,4,6-trideoxy-beta-L-idose 2-epimerase (elg3, K24282)
(5) UDP-2,4-diacetamido-2,4,6-trideoxy-beta-L-gulopyranose hydrolase / UDP-2-acetamido-4-(D-alanylamino)-2,4,6-trideoxy-alpha-D-mannopyranose hydrolase (elg6, lea6, K24283)
(6) 2,4-diacetamido-2,4,6-trideoxy-beta-L-gulose transferase (elg4, K24284)
(7) N,N'-diacetyl-8-epilegionaminate cytidylyltransferase (elg7, K24285)

Logical definition
K24336 K24280 K24281 K24282 K24283 K24284 K24285

Organisms with the complete set
20 genomes: Bacteria 20
Including Enterobacter cancerogenus, Kosakonia calanthes, Providencia hangzhouensis, Providencia xihuensis, Vibrio cholerae O27 10432-62, Vibrio vulnificus YJ016

Pathways
O-Antigen nucleotide sugar biosynthesis (map00541)
Metabolic pathways (map01100)
Biosynthesis of nucleotide sugars (map01250)

Reaction modules
RM042  Nucleotide sugar biosynthesis, type 4
RM043  Transamination and N-acetylation in deoxysugar biosynthesis

References
Perepelov AV et al. Structure of the O-antigen and characterization of the O-antigen gene cluster of Escherichia coli O108 containing 5,7-diacetamido-3,5,7,9-tetradeoxy-L-glycero-D-galacto-non-2-ulosonic (8-epilegionaminic) acid. Biochemistry (Mosc) 75:19-24 (2010) doi:10.1134/s0006297910010037
